ethyl butanoate (cpd41613) in ModelSEED biochemistry

formula C6H12O2, charge 0; SMILES CCCC(=O)OCC; InChIKey OBNCKNCVKJNDBV-UHFFFAOYSA-N

Synonyms: Butanoic acid ethyl ester; Butyric acid ethyl ester; Ethyl 1-butyrate; Ethyl ester of butanoic acid; Ethyl n-butanoate; Ethyl n-butyrate; n-Butyric acid ethyl ester

MetaCyc CPD-22381; ChEBI 88764

Formed in:
- NADPH + O2 + H+ + 3-hexanone => H2O + NADP + ethyl butanoate (rxn53773)
- Butyryl-CoA + Ethanol <=> CoA + ethyl butanoate (rxn55865)